Data on one enzyme class from the literature (BRENDA) (part 4 of 4)
Reaction: ATP + 1-phosphatidyl-1D-myo-inositol 4-phosphate = ADP + 1-phosphatidyl-1D-myo-inositol 4,5-bisphosphate
Natural substrates and products in Schizosaccharomyces pombe: ATP + 1-phosphatidyl-1D-myo-inositol 4-phosphate -> ADP + 1-phosphatidyl-1D-myo-inositol 4,5-bisphosphate (the enzyme catalyzes the last step in the synthesis of phosphatidylinositol 4,5-bisphosphate, which is a precursor of diacylglycerol and inositol 1,4,5-triphosphate and is also involved in regulation of actin cytoskeleton remodeling and membrane traffic. The enzyme is regulated by casein kinase Cki1) [Vancurova 1999]; ATP + 1-phosphatidyl-1D-myo-inositol 4-phosphate -> ADP + 1-phosphatidyl-1D-myo-inositol 4,5-bisphosphate (1-phosphatidyl-1D-myo-inositol 4,5-bisphosphate is an important membrane lipid in several cellular processes e.g. in actin cytoskeleton regulation and membrane trafficking, in signaling of membrane receptors, for ion channel activity, and in gene expression and cell survival, overview) [Oude Weernink 2004]; subcellular localization and activity of isozymes are regulated by membrane receptors, by phosphorylation, and by small GTPases of the Rho and Arf families, detailed phosphoinositide metabolism, overview [Oude Weernink 2004]
Substrates and products in Schizosaccharomyces pombe: ATP + 1-phosphatidyl-1D-myo-inositol 4-phosphate -> ADP + 1-phosphatidyl-1D-myo-inositol 4,5-bisphosphate [Vancurova 1999, Oude Weernink 2004, Deng 2005]
Cofactors in Schizosaccharomyces pombe: ATP [Oude Weernink 2004, Deng 2005]
Metals and ions in Schizosaccharomyces pombe: Mg2+ [Oude Weernink 2004]
Activators (+) in Schizosaccharomyces pombe: spermine (0.5 mM, 300% increase in activity) [Vancurova 1999]; lysophosphatidic acid [Oude Weernink 2004]; small GTPase Arf [Oude Weernink 2004]; small GTPase Rho [Oude Weernink 2004]
Inhibitors (-) in Schizosaccharomyces pombe: 1-phosphatidyl-1D-myo-inositol 4,5-bisphosphate (0.1 mM, 55% inhibition) [Vancurova 1999]; phosphatidic acid (0.1 mM, 125% stimulation) [Vancurova 1999]; phosphatidylinositol (0.1 mM, 125% stimulation) [Vancurova 1999]; phosphatidylserine (0.1 mM, 125% stimulation) [Vancurova 1999]; spermine (0.03 mg/ml, 50% inhibition) [Vancurova 1999]; not inhibited by micafungin [Deng 2005]; ZnSO4 (sensitive to 9 mM ZnSO4) [Deng 2005]
KM in Schizosaccharomyces pombe: Km for 1-phosphatidyl-1D-myo-inositol 4-phosphate is 1.0 mol% [Vancurova 1999]; 0.008 mM for ATP (pH 7.5) [Vancurova 1999]
Specific activity in Schizosaccharomyces pombe: 1.704 µmol/min/mg [Vancurova 1999]
Localisation in Schizosaccharomyces pombe: plasma membrane [Vancurova 1999]
Post-translational modification in Schizosaccharomyces pombe: phosphoprotein (phosphorylation by Cki1 in vitro decreases the activity of the enzyme) [Vancurova 1999]; phosphoprotein (the enzyme is negatively regulated by, besides other mechanisms, phosphorylation by casein kinase I) [Oude Weernink 2004]
Variants in Schizosaccharomyces pombe: mutant its3-1 shows defective PIP5K activity and sensitivity to micafungin, aculeacin A, and BE49385A [Deng 2005]
Subunits in Schizosaccharomyces pombe: x * 63000, SDS-PAGE [Vancurova 1999]
Molecular weight in Schizosaccharomyces pombe: 63000 Da (x * 63000, SDS-PAGE) [Vancurova 1999]
pH optimum in Schizosaccharomyces pombe: 7.5 [Vancurova 1999]
pH range in Schizosaccharomyces pombe: 5.5-8.5 (pH 5.5: about 35% of maximal activity, pH 8.5: about 60% of maximal activity) [Vancurova 1999]
Natural substrates and products in Saccharomyces cerevisiae: ATP + 1-phosphatidyl-1D-myo-inositol 4-phosphate -> ADP + 1-phosphatidyl-1D-myo-inositol 4,5-bisphosphate (enzyme activity is regulated by cAMP levels. This regulation may be critical in the initiation of cell growth for which 1-phosphatidyl-1D-myo-inositol 4,5-bisphosphate seems to be necessary) [Kato 1989]; ATP + 1-phosphatidyl-1D-myo-inositol 4-phosphate -> ADP + 1-phosphatidyl-1D-myo-inositol 4,5-bisphosphate (the MSS4 gene product functions in regulation of actin-binding proteins through generation of 1-phosphatidyl-1D-myo-inositol 4,5-bisphosphate from 1-phosphatidyl-1D-myo-inositol 4-phosphate in or near the plasma membrane) [Homma 1998]; ATP + 1-phosphatidyl-1D-myo-inositol 4-phosphate -> ADP + 1-phosphatidyl-1D-myo-inositol 4,5-bisphosphate (1-phosphatidyl-1D-myo-inositol 4,5-bisphosphate is an important membrane lipid in several cellular processes e.g. in actin cytoskeleton regulation and membrane trafficking, in signaling of membrane receptors, for ion channel activity, and in gene expression and cell survival, overview) [Oude Weernink 2004]; subcellular localization and activity of isozymes are regulated by membrane receptors, by phosphorylation, and by small GTPases of the Rho and Arf families, detailed phosphoinositide metabolism, overview [Oude Weernink 2004]
Substrates and products in Saccharomyces cerevisiae: ATP + 1-phosphatidyl-1D-myo-inositol 4-phosphate -> ADP + 1-phosphatidyl-1D-myo-inositol 4,5-bisphosphate [Kato 1989, Cutler 1997, Homma 1998, Oude Weernink 2004, Kobayashi 2005]
Cofactors in Saccharomyces cerevisiae: ATP [Oude Weernink 2004, Kobayashi 2005]
Metals and ions in Saccharomyces cerevisiae: Mg2+ [Oude Weernink 2004]
Activators (+) in Saccharomyces cerevisiae: lysophosphatidic acid [Oude Weernink 2004]; small GTPase Arf [Oude Weernink 2004]; small GTPase Rho [Oude Weernink 2004]
Inhibitors (-) in Saccharomyces cerevisiae: Wortmannin (phosphatidylinositol 4-kinase activity of STT4, but not of PIK1 is potently inhibited) [Cutler 1997]; ISP-1/myriocin (potent inhibitor, 750ng/ml) [Kobayashi 2005]
Localisation in Saccharomyces cerevisiae: plasma membrane (MSS4P) [Homma 1998]; membrane (associated) [Oude Weernink 2004]; plasma membrane [Kobayashi 2005]
Post-translational modification in Saccharomyces cerevisiae: phosphoprotein (the enzyme is negatively regulated by, besides other mechanisms, phosphorylation, autophosphorylation is enhanced by phosphatidylinositol) [Oude Weernink 2004]
Variants in Saccharomyces cerevisiae: D598A (no activity) [Kobayashi 2005]; D636A (no activity) [Kobayashi 2005]
Natural substrates and products in Entamoeba histolytica: ATP + 1-phosphatidyl-1D-myo-inositol 4-phosphate -> ADP + 1-phosphatidyl-1D-myo-inositol 4,5-bisphosphate [Sharma 2019]
Substrates and products in Entamoeba histolytica: ATP + 1-phosphatidyl-1D-myo-inositol 3,4-bisphosphate -> ADP + 1-phosphatidyl-1D-myo-inositol 3,4,5-triphosphate (weak activity) [Sharma 2019]; ATP + 1-phosphatidyl-1D-myo-inositol 3-phosphate -> ADP + 1-phosphatidyl-1D-myo-inositol 3,5-bisphosphate [Sharma 2019]; ATP + 1-phosphatidyl-1D-myo-inositol 4-phosphate -> ADP + 1-phosphatidyl-1D-myo-inositol 4,5-bisphosphate (preferred substrate) [Sharma 2019]; ATP + 1-phosphatidyl-1D-myo-inositol 5-phosphate -> ADP + 1-phosphatidyl-1D-myo-inositol 4,5-bisphosphate [Sharma 2019]
Metals and ions in Entamoeba histolytica: Mg2+ (the activity of the enzyme is highest in the presence of Mn2+ and Mg2+) [Sharma 2019]; Mn2+ (the activity of the enzyme is highest in the presence of Mn2+ and Mg2+) [Sharma 2019]
Localisation in Entamoeba histolytica: cytosol (faint staining in the cytosol) [Sharma 2019]; plasma membrane (substantial staining at the plasma membrane) [Sharma 2019]
Source tissue in Entamoeba histolytica: trophozoite [Sharma 2019]
Variants in Entamoeba histolytica: D214A (the mutant displays a complete loss of activity) [Sharma 2019]; D276A (the mutant displays a complete loss of activity) [Sharma 2019]; K147A (the mutant displays a complete loss of activity) [Sharma 2019]
Subunits in Entamoeba histolytica: x * 100000, GST-tagged enzyme, calculated from amino acid sequence [Sharma 2019]; x * 120000, GST-tagged enzyme, SDS-PAGE [Sharma 2019]
Cloning in Entamoeba histolytica: expressed in Escherichia coli BL-21(DE3) cells [Sharma 2019]
Purification in Entamoeba histolytica: Ni-NTA agarose column chromatography or glutathione-Sepharose column chromatography [Sharma 2019]
Natural substrates and products in Candida albicans: ATP + 1-phosphatidyl-1D-myo-inositol 4-phosphate -> ADP + 1-phosphatidyl-1D-myo-inositol 4,5-bisphosphate (the enzyme is stimulated during temperature-induced morphogenesis, i.e. switch to the hyphal growth form) [Hairfield 2002]; ATP + 1-phosphatidyl-1D-myo-inositol 4-phosphate -> ADP + 1-phosphatidyl-1D-myo-inositol 4,5-bisphosphate (1-phosphatidyl-1D-myo-inositol 4,5-bisphosphate is an important membrane lipid in several cellular processes e.g. in actin cytoskeleton regulation and membrane trafficking, in signaling of membrane receptors, for ion channel activity, in gene expression and cell survival, and in establishment of cell morphology and during temperature-induced hyphal growth, respectively, overview) [Oude Weernink 2004]; activities of isozymes are regulated by membrane receptors, by phosphorylation, and by small GTPases of the Rho and Arf families, detailed phosphoinositide metabolism, overview [Oude Weernink 2004]
Substrates and products in Candida albicans: ATP + 1-phosphatidyl-1D-myo-inositol 4-phosphate -> ADP + 1-phosphatidyl-1D-myo-inositol 4,5-bisphosphate [Hairfield 2002, Oude Weernink 2004]
Cofactors in Candida albicans: ATP [Oude Weernink 2004]
Metals and ions in Candida albicans: Mg2+ [Oude Weernink 2004]
Activators (+) in Candida albicans: phosphatidic acid (stimulates) [Hairfield 2002]; lysophosphatidic acid [Oude Weernink 2004]; small GTPase Arf [Oude Weernink 2004]; small GTPase Rho [Oude Weernink 2004]
Localisation in Candida albicans: membrane (associated) [Hairfield 2002, Oude Weernink 2004]; subcellular localization of isozymes is regulated by membrane receptors, by phosphorylation, and by small GTPases of the Rho and Arf families, overview [Oude Weernink 2004]
Post-translational modification in Candida albicans: phosphoprotein (the enzyme is negatively regulated by, besides other mechanisms, phosphorylation, autophosphorylation is enhanced by phosphatidylinositol) [Oude Weernink 2004]
Substrates and products in Triticum aestivum: ATP + 1-phosphatidyl-1D-myo-inositol 4-phosphate -> ADP + 1-phosphatidyl-1D-myo-inositol 4,5-bisphosphate [Sommarin 1988]
Metals and ions in Triticum aestivum: Mg2+ (with exogenous substrate maximal activity is obtained at 5 mM Mg2+. Maximal phosphorylation of endogenous substrate is in shoot plasma membranes at around 12.5 mM Mg2+. In root membranes 5-40 mM Mg2+ stimulate the phosphorylation of the endogenous substrate) [Sommarin 1988]; Mn2+ (stimulatory effect of Mg2+ can only be partly substituted by Mn2+) [Sommarin 1988]
Activators (+) in Triticum aestivum: Triton X-100 (0.3% stimulates phosphorylation of exogenous substrate 2-3fold) [Sommarin 1988]
Inhibitors (-) in Triticum aestivum: Triton X-100 (above 0.015%, phosphorylation of endogenous substrate is inhibited) [Sommarin 1988]
KM in Triticum aestivum: 0.2 mM for ATP [Sommarin 1988]
Localisation in Triticum aestivum: plasma membrane [Sommarin 1988]
Source tissue in Triticum aestivum: root (dark-grown) [Sommarin 1988]; shoot (dark-grown) [Sommarin 1988]
pH optimum in Triticum aestivum: 6.5-7 (shoot and root plasma membrane, endogenous substrate) [Sommarin 1988]; 7.5-8.2 (shoot plasma membrane, exogenous substrate) [Sommarin 1988]; 7.8-8.2 (root plasma membrane, exogenous substrate) [Sommarin 1988]
Substrates and products in Ovis aries: ATP + 1-phosphatidyl-1D-myo-inositol 4-phosphate -> ADP + 1-phosphatidyl-1D-myo-inositol 4,5-bisphosphate [Kwok 1996]; GTP + 1-phosphatidyl-1D-myo-inositol 4-phosphate -> GDP + 1-phosphatidyl-1D-myo-inositol 4,5-bisphosphate (no activity) [Kwok 1996]
Inhibitors (-) in Ovis aries: 2'(3')-O-(2,4,6-Trinitrophenyl)ATP (competitive) [Kwok 1996]
Ki in Ovis aries: 0.055 mM for 2'(3')-O-(2,4,6-Trinitrophenyl)ATP (pH 7.4, 30°C) [Kwok 1996]
KM in Ovis aries: 0.043 mM for ATP (pH 7.4, 30°C) [Kwok 1996]
Specific activity in Ovis aries: 1.75 µmol/min/mg [Kwok 1996]
Localisation in Ovis aries: membrane [Kwok 1996]
Source tissue in Ovis aries: brain [Kwok 1996]
Subunits in Ovis aries: dimer (x * 60000, SDS-PAGE) [Kwok 1996]
Molecular weight in Ovis aries: 60000 Da (x * 60000, SDS-PAGE) [Kwok 1996]; 130000 Da (gel filtration) [Kwok 1996]
Storage in Ovis aries: 4°C, about 10% loss of activity after overnight storage [Kwok 1996]
Substrates and products in Caenorhabditis elegans: ATP + 1-phosphatidyl-1D-myo-inositol 4-phosphate -> ADP + 1-phosphatidyl-1D-myo-inositol 4,5-bisphosphate [Xu 2007, Weinkove 2008]
Cofactors in Caenorhabditis elegans: ATP [Xu 2007]
Localisation in Caenorhabditis elegans: plasma membrane (enzyme can localize to the plasma membrane) [Weinkove 2008]
Source tissue in Caenorhabditis elegans: gonad [Xu 2007]; nervous system (strong expression) [Weinkove 2008]
Variants in Caenorhabditis elegans: overexpression of isoform PPK-1 in Caenorhabditis elegans causes an increase in 1-phosphatidyl-1D-myo-inositol 4,5-bisphosphate levels in vivo. In developing neurons, PPK-1 overexpression leads to growth cones that become stalled, produce ectopic membrane projections, and branched axons. Once neurons are established, PPK-1 overexpression results in progressive membrane overgrowth and degeneration during adulthood [Weinkove 2008]
Cloning in Caenorhabditis elegans: expressed in Escherichia coli strain HT115 (DE3) [Xu 2007]
Natural substrates and products in Sus scrofa: ATP + 1-phosphatidyl-1D-myo-inositol 4-phosphate -> ADP + 1-phosphatidyl-1D-myo-inositol 4,5-bisphosphate [Gallicchio 2010]
Cofactors in Sus scrofa: ATP [Gallicchio 2010]
Metals and ions in Sus scrofa: Mg2+ (required) [Gallicchio 2010]
Activators (+) in Sus scrofa: advanced glycation end products (may stimulate PIP5Kgamma to increase 1-phosphatidyl-1D-myo-inositol 4,5-bisphosphate production, which may enhance adaptor protein complex 2 localisation to clathrin pits, increase clathrin pit formation, enhance renal Na+/K+ ATPase cargo recognition by adaptor protein complex 2 and/or stimulate cytosolic phospholipase A2 alpha activity) [Gallicchio 2010]
Function in Sus scrofa: physiological function (phosphatidylinositol 4,5 bisphosphate is a major membrane phospholipid that affects cellular processes such as actin cytoskeleton modulation, membrane trafficking and ion channel activity. Isozyme PIP5Kgamma is essential for advanced glycation end products induced inhibition of renal Na+/K+ ATPase activity) [Gallicchio 2010]
Source tissue in Sus scrofa: LLC-PK1 cell [Gallicchio 2010]
Variants in Sus scrofa: PIP5Kgamma isozyme knockout by siRNA. Transfection of HK2 cells with PIP5Kgamma siRNA prevents advanced glycation end products-bovine serum albumin inhibition of renal Na+/K+ ATPase activity [Gallicchio 2010]
Function in Eimeria maxima: evolution (PIP5K sequences and inferred apicomplexan PIP5K gene tree, overview) [Goh 2011]; physiological function (phosphatidylinositol 4-phosphate 5-kinase play an important role in host-cell invasion by the Eimeria species. The protozoan parasites can cause severe intestinal disease in livestock) [Goh 2011]
Cloning in Eimeria maxima: EmPIP5K gene, DNA and amino acid sequence determination and analysis, located at position 710-8036 nt on the complimentary strand, structural organization of the PIP5K gene, and phylogenetic analysis and tree [Goh 2011]
Natural substrates and products in Entamoeba histolytica HM1:IMSS: ATP + 1-phosphatidyl-1D-myo-inositol 4-phosphate -> ADP + 1-phosphatidyl-1D-myo-inositol 4,5-bisphosphate [Sharma 2019]
Substrates and products in Entamoeba histolytica HM1:IMSS: ATP + 1-phosphatidyl-1D-myo-inositol 3,4-bisphosphate -> ADP + 1-phosphatidyl-1D-myo-inositol 3,4,5-triphosphate (weak activity) [Sharma 2019]; ATP + 1-phosphatidyl-1D-myo-inositol 3-phosphate -> ADP + 1-phosphatidyl-1D-myo-inositol 3,5-bisphosphate [Sharma 2019]; ATP + 1-phosphatidyl-1D-myo-inositol 4-phosphate -> ADP + 1-phosphatidyl-1D-myo-inositol 4,5-bisphosphate (preferred substrate) [Sharma 2019]; ATP + 1-phosphatidyl-1D-myo-inositol 5-phosphate -> ADP + 1-phosphatidyl-1D-myo-inositol 4,5-bisphosphate [Sharma 2019]
Subunits in Eimeria tenella: x * 28170, calculated [Ling 2007]
Molecular weight in Eimeria tenella: 28170 Da (x * 28170, calculated) [Ling 2007]

Enzyme: EC 2.7.1.68: 1-phosphatidylinositol-4-phosphate 5-kinase.
Protein in Schizosaccharomyces pombe: studied in [Vancurova 1999, Oude Weernink 2004, Deng 2005]
Names used in Schizosaccharomyces pombe: phosphatidylinositol 4-phosphate 5-kinase [Oude Weernink 2004]; PIP5K type I [Oude Weernink 2004]; PIP5KI [Oude Weernink 2004]; phosphatidylinositol-4-phosphate 5-kinase [Deng 2005]; PIP5K [Deng 2005]
Protein in Saccharomyces cerevisiae: studied in [Kato 1989, Cutler 1997, Homma 1998, Oude Weernink 2004, Kobayashi 2005]
Names used in Saccharomyces cerevisiae: MSS4p [Oude Weernink 2004]; phosphatidylinositol 4-phosphate 5-kinase [Oude Weernink 2004]; PIP5K type I [Oude Weernink 2004]; PIP5KI [Oude Weernink 2004]; Mss4 [Kobayashi 2005]; PI4P5K [Kobayashi 2005]; type I phosphatidylinositol-4-phosphate 5-kinase [Kobayashi 2005]
Protein in Entamoeba histolytica: EHI_153770 (C4LSF7) [Sharma 2019]
Names used in Entamoeba histolytica: phosphatidylinositol 4-phosphate 5-kinase [Sharma 2019]; PIP5Kalpha (isoform) [Sharma 2019]; PIP5Kbeta (isoform) [Sharma 2019]; PIP5Kgamma (isoform) [Sharma 2019]; PIPKI [Sharma 2019]; PtdIns(4)P kinase [Sharma 2019]
Protein in Candida albicans: studied in [Hairfield 2002, Oude Weernink 2004]
Names used in Candida albicans: MSS4p [Oude Weernink 2004]; phosphatidylinositol 4-phosphate 5-kinase [Oude Weernink 2004]; PIP5K type I [Oude Weernink 2004]; PIP5KI [Oude Weernink 2004]
Protein in Triticum aestivum: studied in [Sommarin 1988]
Protein in Ovis aries: studied in [Kwok 1996]
Protein in Caenorhabditis elegans: studied in [Xu 2007]; ppk-1 (O01759) (isoform Ppk-1, type I enzyme) [Weinkove 2008]
Names used in Caenorhabditis elegans: phosphatidylinositol-4-phosphate 5' kinase [Xu 2007]; PIP5K [Xu 2007]; ppk-1 [Xu 2007]
Protein in Sus scrofa: studied in [Gallicchio 2010]
Names used in Sus scrofa: phosphatidylinositol 4-phosphate 5-kinase gamma [Gallicchio 2010]; PIP5Kgamma [Gallicchio 2010]
Protein in Eimeria maxima: PIP5K (C8BX38) [Goh 2011]
Names used in Eimeria maxima: phosphatidylinositol 4-phosphate 5-kinase [Goh 2011]; PIP5K [Goh 2011]
Protein in Entamoeba histolytica HM1:IMSS: EHI_153770 (C4LSF7) [Sharma 2019]
Protein in Eimeria tenella: PIP5K (A1YQB1) [Ling 2007]
Names used in Eimeria tenella: phosphatidylinositol 4-phosphate 5-kinase [Ling 2007]; PIP5K [Ling 2007]
Protein in Eimeria maxima Weybridge: PIP5K (C8BX38) [Goh 2011]

References:
[Sommarin 1988] Sommarin, M.; Sandelius, A.S. Phosphatidylinositol and phosphatidylinositolphosphate kinases in plant plasma membranes (1988), Biochim. Biophys. Acta, 958, 268-278.
[Kato 1989] Kato, H.; Uno, I.; Ishikawa, T.; Takenawa, T. Activation of phosphatidylinositol kinase and phosphatidylinositol-4-phosphate kinase by cAMP in Saccharomyces cerevisiae (1989), J. Biol. Chem., 264, 3116-3121.
[Cutler 1997] Cutler, N.S.; Heitman, J.; Cardenas, M.E. STT4 is an essential phosphatidylinositol 4-kinase that is a target of wortmannin in Saccharomyces cerevisiae (1997), J. Biol. Chem., 272, 27671-27677.
[Homma 1998] Homma, K.; Terui, S.; Minemura, M.; Qadota, H.; Anraku, Y.; Kanaho, Y.; Ohya, Y. Phosphatidylinositol-4-phosphate 5-kinase localized on the plasma membrane is essential for yeast cell morphogenesis (1998), J. Biol. Chem., 273, 15779-15786.
[Vancurova 1999] Vancurova, I.; Choi, J.H.; Lin, H.; Kuret, J.; Vancura, A. Regulation of phosphatidylinositol 4-phosphate 5-kinase from Schizosaccharomyces pombe by casein kinase I (1999), J. Biol. Chem., 274, 1147-1155.
[Kwok 1996] Kwok, F.; Humpage, A.; Cheng, C.H.K. Phosphatidylinositol phosphate 5-kinase: purification and inhibition studies (1996), Prep. Biochem. Biotechnol., 26, 1-19.
[Hairfield 2002] Hairfield, M.L.; Westwater, C.; Dolan, J.W. Phosphatidylinositol-4-phosphate 5-kinase activity is stimulated during temperature-induced morphogenesis in Candida albicans (2002), Microbiology, 148, 1737-1746.
[Oude Weernink 2004] Oude Weernink, P.A.; Schmidt, M.; Jakobs, K.H. Regulation and cellular roles of phosphoinositide 5-kinases (2004), Eur. J. Pharmacol., 500, 87-99.
[Xu 2007] Xu, X.; Guo, H.; Wycuff, D.L.; Lee, M. Role of phosphatidylinositol-4-phosphate 5 kinase (ppk-1) in ovulation of Caenorhabditis elegans (2007), Exp. Cell Res., 313, 2465-2475.
[Ling 2007] Ling, K.H.; Loo, S.S.; Rosli, R.; Shamsudin, M.N.; Mohamed, R.; Wan, K.L. In silico identification and characterization of a putative phosphatidylinositol 4-phosphate 5-kinase (PIP5K) gene in Eimeria tenella (2007), In Silico Biol., 7, 115-121.
[Kobayashi 2005] Kobayashi, T.; Takematsu, H.; Yamaji, T.; Hiramoto, S.; Kozutsumi, Y. Disturbance of sphingolipid biosynthesis abrogates the signaling of Mss4, phosphatidylinositol-4-phosphate 5-kinase, in yeast (2005), J. Biol. Chem., 280, 18087-18094.
[Deng 2005] Deng, L.; Sugiura, R.; Ohta, K.; Tada, K.; Suzuki, M.; Hirata, M.; Nakamura, S.; Shuntoh, H.; Kuno, T. Phosphatidylinositol-4-phosphate 5-kinase regulates fission yeast cell integrity through a phospholipase C-mediated protein kinase C-independent pathway (2005), J. Biol. Chem., 280, 27561-27568.
[Weinkove 2008] Weinkove, D.; Bastiani, M.; Chessa, T.A.; Joshi, D.; Hauth, L.; Cooke, F.T.; Divecha, N.; Schuske, K. Overexpression of PPK-1, the Caenorhabditis elegans type I PIP kinase, inhibits growth cone collapse in the developing nervous system and causes axonal degeneration in adults (2008), Dev. Biol., 313, 384-397.
[Gallicchio 2010] Gallicchio, M.A.; Bach, L.A. Advanced glycation end products inhibit Na+ K+ ATPase in proximal tubule epithelial cells: role of cytosolic phospholipase A2alpha and phosphatidylinositol 4-phosphate 5-kinase gamma (2010), Biochim. Biophys. Acta, 1803, 919-930.
[Goh 2011] Goh, M.Y.; Pan, M.Z.; Blake, D.P.; Wan, K.L.; Song, B.K. Eimeria maxima phosphatidylinositol 4-phosphate 5-kinase: locus sequencing, characterization, and cross-phylum comparison (2011), Parasitol. Res., 108, 611-620.
[Sharma 2019] Sharma, S.; Bhattacharya, S.; Bhattacharya, A. PtdIns(4,5)P2 is generated by a novel phosphatidylinositol 4-phosphate 5-kinase in the protist parasite Entamoeba histolytica (2019), FEBS J., 286, 2216-2234 .